The Fluorofoldamer-based Water Channel (FF-AWC) Family (TC 1.D.295)

Transporter Classification Database family. Class 1: Channels/Pores; subclass 1.D: Non-Ribosomally Synthesized Channels.

The Fluorofoldamer-based Water Channel (FF-AWC) Family A class of fluorofoldamer-based artificial water channels (AWCs) combines excellent water transport rate and selectivity with structural simplicity and robustness. Produced by a facile one-pot copolymerization reaction under mild conditions, the best-performing channel (AWC 1) is an n-C8H17-decorated foldamer nanotube with an average channel length of 2.8 nm and a pore diameter of 5.2 Å. AWC 1 demonstrates an ultrafast water conduction rate of 1.4 × 1010 H2O/s per channel, outperforming the archetypal biological water channel, aquaporin 1, while excluding salts (i.e., NaCl and KCl) and protons. Unique to this class of channels, the inwardly facing C(sp2)-F atoms being the most electronegative in the periodic table are proposed as being critical to enabling the ultrafast and superselective water transport properties by decreasing the channel's cavity and enhancing the channel wall smoothness via reducing intermolecular forces with water molecules or hydrated ions (Shen et al. 2022).